Relations of Homo sapiens MIR32 in Comparative Toxicogenomics Database, through Pathway Commons

MIR32 is affected by (-)-citrinin [PMID 30428381]; 2,3,7,8-tetrachlorodibenzodioxine [PMID 30096437]; Arsenic Trioxide [PMID 22072212]; Silver [PMID 24974767]; cadmium atom [PMID 24376830]; ochratoxin A [PMID 30428381].